Reaction: L-alanyl-gamma-D-glutamyl-meso-2,6-diaminoheptanedioate (MNXM1107671) [side 1] + H(+) (MNXM1) [side 1] + ADP (MNXM40333) [side 1] + phosphate (MNXM9) [side 1] = L-alanyl-gamma-D-glutamyl-meso-2,6-diaminoheptanedioate (MNXM1107671) [side 2] + ATP (MNXM3) [side 1] + H2O (WATER) [side 1]
Mass and charge balanced. Transport between compartments.
Compounds:
- L-alanyl-gamma-D-glutamyl-meso-2,6-diaminoheptanedioate (MNXM1107671; chebi:138879), C15H26N4O8, charge 0, SMILES C[C@H](N)C(=O)N[C@H](CCC(=O)N[C@@H](CCC[C@@H](N)C(=O)O)C(=O)O)C(=O)O
- H(+) (MNXM1; mnx:PROTON), H, charge 1, SMILES [H+]
- ADP (MNXM40333; chebi:456216), C10H12N5O10P2, charge -3, SMILES NC1=NC=NC2=C1N=CN2[C@@H]1O[C@H](COP(=O)([O-])OP(=O)([O-])[O-])[C@@H](O)[C@H]1O
- phosphate (MNXM9; chebi:43474), HO4P, charge -2, SMILES [H]OP(=O)([O-])[O-]
- ATP (MNXM3; chebi:30616), C10H12N5O13P3, charge -4, SMILES NC1=NC=NC2=C1N=CN2[C@@H]1O[C@H](COP(=O)([O-])OP(=O)([O-])OP(=O)([O-])[O-])[C@@H](O)[C@H]1O
- H2O (WATER; mnx:WATER), H2O, charge 0, SMILES [H]O[H]

The same reaction in each source database:
- BiGG: L-alanine-D-glutamate-meso-2,6-diaminoheptanedioate [cytosol] + ADP C10H12N5O10P2 [cytosol] + H+ [cytosol] + Phosphate [cytosol] = ATP C10H12N5O13P3 [cytosol] + H2O H2O [cytosol] + L-alanine-D-glutamate-meso-2,6-diaminoheptanedioate [periplasm]
- MetaCyc: ATP [inside] + L-alanyl-gamma-D-glutamyl-meso-diaminopimelate [outside] + H2O [inside] => L-alanyl-gamma-D-glutamyl-meso-diaminopimelate [inside] + ADP [inside] + phosphate [inside] + H+ [inside]
- ModelSEED: H2O [inside] + ATP [inside] + L-Ala-D-Glu-meso-A2pm [outside] = ADP [inside] + Phosphate [inside] + H+ [inside] + L-Ala-D-Glu-meso-A2pm [inside]
- ModelSEED: H2O [inside] + ATP [inside] + L-Ala-gamma-D-Glu-Dap [outside] = ADP [inside] + Phosphate [inside] + H+ [inside] + L-Ala-gamma-D-Glu-Dap [inside]

Names: Tripeptide (LalaDgluMdap) transport via ABC system (periplasm); oligopeptide-transporting ATPase; 3.6.3.23-RXN.ce.metaexp.L-ALA-D-GLU-MESOA2PM_L-ALA-D-GLU-MESOA2PM; ATP phosphohydrolase (oligopeptide-importing); TRANS-RXN0-268.cp; oligopeptide permease; ABC-type oligopeptide transporter
EC numbers: 3.6.3.23 (Transferred entry: 7.4.2.6); 7.4.2.6 (ABC-type oligopeptide transporter); 7.4.2.f
Source identifiers: BiGG 3PEPTabcpp, MetaCyc TRANS-RXN0-268, ModelSEED rxn18660, ModelSEED rxn29138, ModelSEED rxn45501
MetaNetX MNXR191809
